Reaction: 3'-phosphoadenylyl-sulfate:quercetin-3,3'-bissulfate 7-sulfotransferase
KEGG reaction R06809

[Equation]
Quercetin 3,4'-bissulfate + 3'-Phosphoadenylyl sulfate <=> Quercetin 3,4',7-trissulfate + Adenosine 3',5'-bisphosphate

[Compounds]
  3'-Phosphoadenylyl sulfate (C00053, C10H15N5O13P2S)
  Adenosine 3',5'-bisphosphate (C00054, C10H15N5O10P2)
  Quercetin 3,4'-bissulfate (C01156, C15H10O13S2)
  Quercetin 3,4',7-trissulfate (C03898, C15H10O16S3)

[Substrate-product pairs]
  3'-Phosphoadenylyl sulfate / Adenosine 3',5'-bisphosphate (RC00007)
  Quercetin 3,4'-bissulfate / Quercetin 3,4',7-trissulfate (RC00128)

[Pathways]
  Flavone and flavonol biosynthesis (map00944)

[Enzymes]
  quercetin-3,3'-bissulfate 7-sulfotransferase (EC 2.8.2.28)

[Comment]
  quercetin-3,3'-bissulfate 7-sulfotransferase
